Organism: Sus scrofa (Pig)

Member: Galactose mutarotase, gene GALM, UniProt Q9GKX6, EC 5.1.3.3
  beta-D-galactose => alpha-D-galactose [RHEA:28675]
  alpha-D-glucose = beta-D-glucose [RHEA:10264]
  Location: Cytoplasm
  Evidence for the pathway: by similarity

Pathway: galactose metabolism (carbohydrate metabolism) in Sus scrofa (Pig).
